Relations of Homo sapiens LDAF1 in Comparative Toxicogenomics Database, through Pathway Commons
Pathway Commons computed the links between genes from records about chemicals. Many just mean that two genes share a chemical or a treatment in the cited papers.

LDAF1 has its expression controlled by INS [PMID 28628672]; MT1X [PMID 16629173]; MT2A [PMID 16629173].
LDAF1 is affected by 3-isobutyl-1-methyl-7H-xanthine [PMID 28628672]; 4,4'-sulfonyldiphenol [PMID 28628672]; Copper; Lactic Acid [PMID 30851411]; all-trans-retinoic acid [PMID 33167477]; aristolochic acid A [PMID 33212167]; benzo[a]pyrene [PMID 20106945, 21632981, 26238291, 27901495, 32234424]; butanal [PMID 26079696]; cyclosporin A [PMID 25562108]; dexamethasone [PMID 28628672]; ethyl methanesulfonate [PMID 23649840]; indometacin [PMID 28628672]; leflunomide [PMID 28988120]; methyl methanesulfonate [PMID 23649840]; quercetin [PMID 21632981]; silicon dioxide [PMID 25895662]; sodium arsenite [PMID 22714537]; testosterone [PMID 33359661]; testosterone enanthate [PMID 17440010]; valproic acid [PMID 19101580, 21427059, 23179753, 29154799]; zoledronic acid [PMID 24714768].